One subsystem of iJR904, a genome-scale metabolic model of Escherichia coli str. K-12 substr. MG1655: 20 reactions and 22 genes.

1. 3-deoxy-D-arabino-heptulosonate 7-phosphate synthetase, EC 2.5.1.54
   D-Erythrose 4-phosphate + H2O + Phosphoenolpyruvate → 2-Dehydro-3-deoxy-D-arabino-heptonate 7-phosphate + Phosphate  (cytosol)
   Genes: aroF or aroH or aroG

2. 3-dehydroquinate synthase, EC 4.2.3.4
   2-Dehydro-3-deoxy-D-arabino-heptonate 7-phosphate → 3-Dehydroquinate + Phosphate  (cytosol)
   Genes: aroB

3. 3-dehydroquinate dehydratase, irreversible, EC 4.2.1.10
   3-Dehydroquinate ⇌ 3-Dehydroshikimate + H2O  (cytosol)
   Genes: aroD

4. Shikimate dehydrogenase, EC 1.1.1.25, 1.1.1.282
   3-Dehydroshikimate + H+ + NADPH ⇌ NADP+ + Shikimate  (cytosol)
   Genes: aroE or ydiB

5. Shikimate kinase, EC 2.7.1.71
   ATP + Shikimate → ADP + H+ + Shikimate 5-phosphate  (cytosol)
   Genes: aroK or aroL

6. 3-phosphoshikimate 1-carboxyvinyltransferase, EC 2.5.1.19
   Phosphoenolpyruvate + Shikimate 5-phosphate ⇌ 5-O-(1-Carboxyvinyl)-3-phosphoshikimate + Phosphate  (cytosol)
   Genes: aroA

7. Chorismate synthase, EC 4.2.3.5
   5-O-(1-Carboxyvinyl)-3-phosphoshikimate → Chorismate + Phosphate  (cytosol)
   Genes: aroC

8. Anthranilate synthase, EC 4.1.3.27
   Chorismate + L-Glutamine → Anthranilate + L-Glutamate + H+ + Pyruvate  (cytosol)
   Genes: trpE and trpD

9. Anthranilate phosphoribosyltransferase, EC 2.4.2.18
   Anthranilate + 5-Phospho-alpha-D-ribose 1-diphosphate → Diphosphate + N-(5-Phospho-D-ribosyl)anthranilate  (cytosol)
   Genes: trpD

10. Phosphoribosylanthranilate isomerase (irreversible), EC 5.3.1.24
   N-(5-Phospho-D-ribosyl)anthranilate → 1-(2-Carboxyphenylamino)-1-deoxy-D-ribulose 5-phosphate  (cytosol)
   Genes: trpC

11. Indole-3-glycerol-phosphate synthase, EC 4.1.1.48
   1-(2-Carboxyphenylamino)-1-deoxy-D-ribulose 5-phosphate + H+ → C'-(3-Indolyl)-glycerol 3-phosphate + CO2 + H2O  (cytosol)
   Genes: trpC

12. Tryptophan synthase (indoleglycerol phosphate), EC 4.2.1.20
   C'-(3-Indolyl)-glycerol 3-phosphate + L-Serine → Glyceraldehyde 3-phosphate + H2O + L-Tryptophan  (cytosol)
   Genes: trpA and trpB

13. Tryptophanase (L-tryptophan), EC 4.1.99.1
   H2O + L-Tryptophan ⇌ Indole + Ammonium + Pyruvate  (cytosol)
   Genes: tnaA

14. Tryptophan synthase (indole), EC 4.2.1.122, 4.2.1.20
   Indole + L-Serine → H2O + L-Tryptophan  (cytosol)
   Genes: trpA and trpB

15. Tryptophan synthase (indoleglycerol phosphate), EC 4.1.2.8, 4.2.1.20
   C'-(3-Indolyl)-glycerol 3-phosphate → Glyceraldehyde 3-phosphate + Indole  (cytosol)
   Genes: trpA and trpB

16. Phenylalanine transaminase, EC 2.6.1.57, 2.6.1.5, 2.6.1.9, 2.6.1.1
   2-Oxoglutarate + L-Phenylalanine ⇌ L-Glutamate + Phenylpyruvate  (cytosol)
   Genes: ilvE or tyrB or aspC

17. Tyrosine transaminase, EC 2.6.1.57, 2.6.1.5, 2.6.1.9, 2.6.1.1
   2-Oxoglutarate + L-Tyrosine ⇌ 3-(4-Hydroxyphenyl)pyruvate + L-Glutamate  (cytosol)
   Genes: tyrB or aspC

18. Chorismate mutase, EC 5.4.99.5
   Chorismate → Prephenate  (cytosol)
   Genes: tyrA or pheA

19. Prephenate dehydrogenase, EC 1.3.1.12
   NAD+ + Prephenate → 3-(4-Hydroxyphenyl)pyruvate + CO2 + NADH  (cytosol)
   Genes: tyrA

20. Prephenate dehydratase, EC 4.2.1.91, 4.2.1.51
   H+ + Prephenate → CO2 + H2O + Phenylpyruvate  (cytosol)
   Genes: pheA

Genes: trpD, trpE, tyrA, pheA, aroC, aroF, aroH, aroG, aroD, aroB, trpC, ilvE, tyrB, aspC, aroA, tnaA, trpA, trpB, aroE, ydiB, aroK, aroL

Subsystem: Tyrosine, Tryptophan, and Phenylalanine Metabolism